Organism: Homo sapiens
Source: DIANA-TarBase

Experimentally supported targets (91):
CHTOP, GNB1, BAZ1B, ADGRB2, ZDHHC3, RBL1, SERPINH1, SMARCA4, VPS51, NCOA1, ADAMTSL2, ARHGAP31, DEF8, ALDH1A3, PRELID1, UBE2I, RRM2, JCAD, ARF3, PDK3, TFIP11, PTPRA, MTSS2, FYN, ARHGEF10L,
RER1, GSE1, KPNB1, GAN, FOCAD, NLRP1, BTN3A1, ACTB, HK1, SRSF5, WDR89, AXL, TRIO, PPIA, DYRK1A, BAIAP3, PAFAH1B1, METTL4, SPEN, EIF4G2, UBC, MAN2A2, SNX7, DRAM1, RND3,
SRRM1, PSMD4, NKX2-5, SPAG9, SETX, KDM5B, NADSYN1, GARS1, BBX, PMS1, STXBP4, DYRK3, EIF4EBP2, LPIN1, MSH6, FAF2, SLC7A2, PPP3CA, TUFM, TRPC4AP, TUBA1B, APP, CNOT12, ZBED1, VCL,
NCAPD2, RCAN1, SRP68, SAP30BP, ELP1, QSER1, SMARCD1, AHNAK, IRF1, XPO6, GANAB, PSME1, ST3GAL1, TACC3, CFL1, SEC24A

microRNA: hsa-miR-324-5p
